Transport systems of one family in the Transporter Classification Database (Oxidoreduction-driven transporters).

Na+-translocating NADH-quinone oxidoreductase, NqrABCDEF (Steuber et al. 2014). Evolution of the Na+-NQR complex may have involved functional divergence from its RNF homologue (3.D.6) following duplication of the rnf operon, loss of the rnfB gene and the recruitment of the reductase subunit of an aromatic monooxygenase. Two additional proteins, ApbE and NqrM (DUF539), are essential for activity. ApbE is responsible for covalent attachment of flavin mononucleotide (FMN) while NqrM (D0WX40) is necessary for biogenesis (Kostyrko et al. 2016). NqrM has an N-terminal TMS and four cysteyl residues that are essential for full activity (Kostyrko et al. 2016). The 3D structure of NQR reveals a transmembrane channel in subunit NqrB. Toulouse et al. 2016; proposed that partial uncoupling of the Vibrio cholerae NQR observed with Li+, or with Na+ at pH 7.5 - 8.0, is caused by the backflow of the coupling cation through the channel in NqrB (Toulouse et al. 2016). A ubiquinone binding is present in subunit B at the interface between subunits B and D (Tuz et al. 2017). In Vibrio cholerae, the mechanism of the homologous system involves conformational coupling of redox-driven Na+-translocation has been studied (Hau et al. 2023). Ion pumping in Na+-NQR is driven by large conformational changes coupling electron transfer to ion translocation. We have determined a series of cryo-EM and X-ray structures of the Na+-NQR that represent snapshots of the catalytic cycle. The six subunits NqrA, B, C, D, E, and F of Na+-NQR harbor a unique set of cofactors that shuttle the electrons from NADH twice across the membrane to quinone. The redox state of a unique intramembranous [2Fe-2S] cluster orchestrates the movements of subunit NqrC, which acts as an electron transfer switch. The authors propose that this switching movement controls the release of Na+ from a binding site localized in subunit NqrB (Hau et al. 2023).
  Example: Na+-NQR or NqrABCDEF of Vibrio alginolyticus [Bacteria]
  Substrates: sodium(1+)
  Proteins: nqrC (Q56582) - Na(+)-translocating NADH-quinone reductase subunit C - Vibrio alginolyticus - 2 TMS - Cell inner membrane; nqrF (Q56584) - Na(+)-translocating NADH-quinone reductase subunit F - Vibrio alginolyticus - 2 TMS - Cell inner membrane; nqrA (Q56586) - Na(+)-translocating NADH-quinone reductase subunit A - Vibrio alginolyticus - Endoplasmic reticulum membrane / Multi-pass membrane protein; nqrB (Q56587) - Na(+)-translocating NADH-quinone reductase subunit B - Vibrio alginolyticus - 13 TMS - Cell inner membrane / Multi-pass membrane protein; nqrE (Q56589) - Na(+)-translocating NADH-quinone reductase subunit E - Vibrio alginolyticus - 6 TMS - Cell inner membrane / Multi-pass membrane protein; nqrD (Q57095) - Na(+)-translocating NADH-quinone reductase subunit D - Vibrio alginolyticus - 6 TMS - Cell inner membrane / Multi-pass membrane protein; D0WX40 - Uncharacterized protein - Vibrio alginolyticus 40B - 1 TMS
  PMIDs: 7805867, 9490015, 7805866, 10549856, 11248187, 11248188, 10838078, 11163785, 7729558, 8674603, 9395325

Together, these records describe The Na+-translocating NADH:Quinone Dehydrogenase (Na-NDH or NQR) Family (TC 3.D.5).